Pathway: dTTP biosynthesis
Organism: Bacillus velezensis (strain DSM 23117 / BGSC 10A6 / LMG 26770 / FZB42) (Bacillus amyloliquefaciens subsp. plantarum)

Class: Pyrimidine metabolism

Member: Thymidylate synthase, gene thyA (RBAM_019970), UniProt A7Z5T3, EC 2.1.1.45
  dUMP + (6R)-5,10-methylene-5,6,7,8-tetrahydrofolate = 7,8-dihydrofolate + dTMP [RHEA:12104]
  Location: Cytoplasm
  Function: Catalyzes the reductive methylation of 2'-deoxyuridine-5'-monophosphate (dUMP) to 2'-deoxythymidine-5'-monophosphate (dTMP) while utilizing 5,10-methylenetetrahydrofolate (mTHF) as the methyl donor and reductant in the reaction, yielding dihydrofolate (DHF) as a by-product. This enzymatic reaction provides an intracellular de novo source of dTMP, an essential precursor for DNA biosynthesis.
  Evidence for the pathway: by sequence model
